One subsystem of Escherichia_coli_MG1655_HMOs (BioModels MODEL2405300001), a genome-scale metabolic model of Escherichia coli: 18 reactions and 19 genes.
The model assigns no subsystems; reactions are grouped by the KEGG pathway of their KEGG reaction, so a group may be only a fragment of its pathway.

1. Allose kinase, EC 2.7.1.55
   D-Allose + ATP → ADP + D-Allose 6-phosphate + H+  (cytosol)
   Genes: NP_418508.1

2. Allose 6-phosphate isomerase, EC 5.3.1.6
   D-Allose 6-phosphate ⇌ Allulose 6-phosphate  (cytosol)
   Genes: NP_418514.1

3. Allulose 6-phosphate epimerase, EC 5.1.3.-
   Allulose 6-phosphate ⇌ D-Fructose 6-phosphate  (cytosol)
   Genes: NP_418509.1

4. Mannitol-1-phosphate 5-dehydrogenase, EC 1.1.1.17
   D-Mannitol 1-phosphate + NAD+ ⇌ D-Fructose 6-phosphate + H+ + NADH  (cytosol)
   Genes: NP_418057.1

5. Mannose-6-phosphate isomerase, EC 5.3.1.8
   D-Mannose 6-phosphate ⇌ D-Fructose 6-phosphate  (cytosol)
   Genes: NP_416130.3

6. Sorbitol-6-phosphate dehydrogenase, EC 1.1.1.140
   NAD+ + D-Sorbitol 6-phosphate ⇌ D-Fructose 6-phosphate + H+ + NADH  (cytosol)
   Genes: NP_417185.1

7. L-fuculokinase, EC 2.7.1.51
   ATP + L-fuculose → ADP + L-Fuculose 1-phosphate + H+  (cytosol)
   Genes: NP_417283.2

8. L-fuculose 1-phosphate aldolase, EC 4.1.2.17
   L-Fuculose 1-phosphate ⇌ Dihydroxyacetone phosphate + L-Lactaldehyde  (cytosol)
   Genes: NP_417218.1 or NP_417280.1

9. Rhamnulose-1-phosphate aldolase, EC 4.1.2.19
   L-Rhamnulose 1-phosphate ⇌ Dihydroxyacetone phosphate + L-Lactaldehyde  (cytosol)
   Genes: NP_418338.1

10. Triose-phosphate isomerase, EC 5.3.1.1
   Dihydroxyacetone phosphate ⇌ Glyceraldehyde 3-phosphate  (cytosol)
   Genes: NP_418354.1

11. Hexokinase (D-mannose:ATP), EC 2.7.1.1, 2.7.1.7
   ATP + D-Mannose → ADP + H+ + D-Mannose 6-phosphate  (cytosol)

12. Phosphomannomutase, EC 5.4.2.8
   D-Mannose 1-phosphate ⇌ D-Mannose 6-phosphate  (cytosol)
   Genes: NP_416552.1

13. L-rhamnose isomerase, EC 5.3.1.14
   L-Rhamnose ⇌ L-Rhamnulose  (cytosol)
   Genes: YP_026276.1

14. Rhamnulokinase, EC 2.7.1.5
   ATP + L-Rhamnulose → ADP + H+ + L-Rhamnulose 1-phosphate  (cytosol)
   Genes: NP_418340.1

15. D sorbitol dehydrogenase  D fructose producing, EC 1.1.1.14, 1.1.1.15
   NAD+ + D-Sorbitol → D-Fructose + H+ + NADH  (cytosol)
   Genes: NP_416288.1 or NP_416290.1

16. Hexokinase (D-fructose:ATP), EC 2.7.1.1, 2.7.1.4
   ATP + D-Fructose → ADP + D-Fructose 6-phosphate + H+  (cytosol)
   Genes: NP_414928.2

17. GDP-mannose phyrophosphatase, EC 3.6.1.-, 3.6.1.21
   GDP-D-mannose + H2O → GMP + 2 H+ + D-Mannose 1-phosphate  (cytosol)
   Genes: NP_416962.1

18. Mannose-1-phosphate guanylyltransferase (GDP), EC 2.7.7.22
   GDP + H+ + D-Mannose 1-phosphate → GDP-D-mannose + Phosphate  (cytosol)
   Genes: NP_416553.1

Subsystem: Fructose and mannose metabolism